NDUFB7: pathway-derived functional interactions
Reactome functional interaction network. Organism: Homo sapiens.

- NDUFB7 is acted on by [activation] COQ10A, COQ10B, DMAC1, DMAC2, LYRM2, NDUFAF8, PYURF.
- NDUFB7 is functionally linked, without direction, to [same complex, shared input] ACAD9, COA1, ECSIT, MT-ND1, MT-ND2, MT-ND3, MT-ND4, MT-ND5, MT-ND6, NDUFA12, NDUFA9, NDUFAF1, NDUFAF2, NDUFAF3, NDUFAF4, NDUFAF5, NDUFAF6, NDUFAF7, NDUFB6, NDUFS1, NDUFS2, NDUFS3, NDUFS4, NDUFS5, NDUFS6, NDUFS7, NDUFS8, NDUFV1, NDUFV2, NDUFV3, TIMMDC1, TMEM126B, TMEM186.
- NDUFB7 is functionally linked, without direction, to [same complex] NDUFA1, NDUFA10, NDUFA11, NDUFA13, NDUFA2, NDUFA3, NDUFA5, NDUFA6, NDUFA7, NDUFA8, NDUFAB1, NDUFB1, NDUFB10, NDUFB11, NDUFB2, NDUFB3, NDUFB4, NDUFB5, NDUFB8, NDUFB9, NDUFC1, NDUFC2.